Enzyme class EC 6.1.3.-: Ligases > Forming carbon-oxygen bonds > Cyclo-ligases

Members:

- EC 6.1.3.1: olefin beta-lactone synthetase. a (2R,3S)-2-alkyl-3-hydroxyalkanoate + ATP = a cis-3-alkyl-4-alkyloxetan-2-one + AMP + diphosphate
